Drug: Butalbital, acetaminophen, caffeine and codeine phosphate
KEGG drug D11851

## Properties
- Component: Butalbital, Acetaminophen, Caffeine, Codeine phosphate

## Efficacy
- Analgesic

## Metabolism
- Enzyme: CYP1A2, UGT2B7, UGT2B4; CYP3A4, CYP2D6

## Class
- Metabolizing enzyme substrate
- DG01892  CYP1A2 substrate
- DG01644  CYP2D6 substrate
- DG01633  CYP3A/CYP3A4 substrate
- DG02913  CYP3A4 substrate
- DG02924  UGT substrate
- DG03189  UGT2B4 substrate
- DG03190  UGT2B7 substrate

## Products
- BUTALBITAL, ACETAMINOPHEN, CAFFEINE AND CODEINE PHOSPHATE (Breckenridge Pharmaceutical), BUTALBITAL, ACETAMINOPHEN, CAFFEINE AND CODEINE PHOSPHATE (Bryant Ranch Prepack), BUTALBITAL, ACETAMINOPHEN, CAFFEINE AND CODEINE PHOSPHATE (Bryant Ranch Prepack), BUTALBITAL, ACETAMINOPHEN, CAFFEINE AND CODEINE PHOSPHATE (Hikma Pharmaceuticals USA), BUTALBITAL, ACETAMINOPHEN, CAFFEINE, AND CODEINE PHOSPHATE (Actavis Pharma), BUTALBITAL, ACETAMINOPHEN, CAFFEINE, AND CODEINE PHOSPHATE (Actavis Pharma), BUTALBITAL, ACETAMINOPHEN, CAFFEINE, AND CODEINE PHOSPHATE (LGM PHARMA SOLUTIONS)

## Classification
- USP drug classification > Analgesics > Analgesics Combinations/ Other > Acetaminophen/ Butalbital/ Caffeine/ Codeine Phosphate
- Drug groups > Metabolizing enzyme substrate > DG01892  CYP1A2 substrate
- Drug groups > Metabolizing enzyme substrate > DG01644  CYP2D6 substrate
- Drug groups > Metabolizing enzyme substrate > DG01633  CYP3A/CYP3A4 substrate > DG02913  CYP3A4 substrate
- Drug groups > Metabolizing enzyme substrate > DG02924  UGT substrate > DG03189  UGT2B4 substrate
- Drug groups > Metabolizing enzyme substrate > DG02924  UGT substrate > DG03190  UGT2B7 substrate
- Drug metabolizing enzymes and transporters [br08309.html] > Drug metabolizing enzymes

## Comment
- Caffeine is mainly metabolized by CYP1A2.
- Codeine Phosphate is metabolized by UGT2B7, UGT2B4 with some contribution from CYP3A4 and CYP2D6.
- Product: D11851<US>

## Cross-references
- PubChem: 433774526
